iMM904: Phospholipid Metabolism
Organism: Saccharomyces cerevisiae S288C
8 reactions and 7 genes.

1. Phospholipase B  phosphatidylinositol   yeast specific  extracellular (PLBP1I_SCe)
   H2O + 0.005 Phosphatidyl 1D myo inositol yeast specific → 0.02 Decanoate (n-C10:0) + 0.06 Dodecanoate (n-C12:0) + 0.5 Sn-Glycero-3-phospho-1-inositol + H+ + 0.27 Hexadecanoate (n-C16:0) + 0.17 Hexadecenoate (n-C16:1) + 0.05 Octadecanoate (n-C18:0) + 0.24 Octadecenoate (n-C18:1) + 0.09 Octadecadienoate n C182 + 0.1 Tetradecanoate (n-C14:0)  (extracellular space)
   Genes: PLB1 [YMR008C] or PLB2 [YMR006C] or PLB3 [YOL011W]
   MetaNetX MNXR143290

2. Phospholipase B  phosphatidylcholine   yeast specific (PLBPC_SC)
   H2O + 0.005 Phosphatidylcholine yeast specific → 0.02 Decanoate (n-C10:0) + 0.06 Dodecanoate (n-C12:0) + 0.5 Sn-Glycero-3-phosphocholine + H+ + 0.27 Hexadecanoate (n-C16:0) + 0.17 Hexadecenoate (n-C16:1) + 0.05 Octadecanoate (n-C18:0) + 0.24 Octadecenoate (n-C18:1) + 0.09 Octadecadienoate n C182 + 0.1 Tetradecanoate (n-C14:0)  (cytosol)
   Genes: NTE1 [YML059C]
   MetaNetX MNXR143291

3. Phospholipase B  phosphatidylcholine   yeast specific  extracellular (PLBPC_SCe)
   H2O + 0.005 Phosphatidylcholine yeast specific → 0.02 Decanoate (n-C10:0) + 0.06 Dodecanoate (n-C12:0) + 0.5 Sn-Glycero-3-phosphocholine + H+ + 0.27 Hexadecanoate (n-C16:0) + 0.17 Hexadecenoate (n-C16:1) + 0.05 Octadecanoate (n-C18:0) + 0.24 Octadecenoate (n-C18:1) + 0.09 Octadecadienoate n C182 + 0.1 Tetradecanoate (n-C14:0)  (extracellular space)
   Genes: PLB2 [YMR006C] or PLB1 [YMR008C]
   MetaNetX MNXR143291

4. Phospholipase D  yeast specific (PLD_SC)
   H2O + 0.01 Phosphatidylcholine yeast specific → Choline + H+ + 0.01 Phosphatidate yeast specific  (cytosol)
   Genes: SPO14 [YKR031C]
   MetaNetX MNXR143292

5. 5 diphosphoinositol 1 2 3 4 6 pentakisphosphate diphosphohydrolase (PMI12346PH), EC 3.6.1.52
   H2O + 5 Diphosphoinositol pentakisphosphate → H+ + Myo-Inositol hexakisphosphate + Phosphate  (cytosol)
   Genes: DDP1 [YOR163W]
   KEGG R05779; MetaNetX MNXR103044

6. 5 diphosphoinositol 1 2 3 4 6 pentakisphosphate synthase (PMI12346PS), EC 2.7.4.21
   ATP + Myo-Inositol hexakisphosphate → ADP + 5 Diphosphoinositol pentakisphosphate  (cytosol)
   Genes: KCS1 [YDR017C]
   Rhea 12795, 12796; KEGG R09087; MetaNetX MNXR101584

7. Diphosphoinositol 1 3 4 6 tetrakisphosphate diphosphohydrolase (PMI1346PH)
   H2O + Diphosphoinositol tetrakisphosphate → H+ + 1D myo Inositol 1 3 4 5 6 pentakisphosphate + Phosphate  (cytosol)
   Genes: DDP1 [YOR163W]
   MetaNetX MNXR138711

8. Diphosphoinositol 1 3 4 6 tetrakisphosphate synthase (PMI1346PS)
   ATP + 1D myo Inositol 1 3 4 5 6 pentakisphosphate → ADP + Diphosphoinositol tetrakisphosphate  (cytosol)
   Genes: KCS1 [YDR017C]
   MetaNetX MNXR138712

Genes: PLB1, PLB2, PLB3, NTE1, SPO14, DDP1, KCS1